Physiology and immunology of the cholinergic antiinflammatory pathway
Physiology and immunology of the cholinergic antiinflammatory pathway. Kevin J. Tracey. J Clin Invest. 2007 Feb 1;117(2):289-296. PMC1783813, F2

Pathogens as well as ischemia and other forms of injury activate cytokine production, which normally restores health. If the cytokine response is unbalanced or excessive, however, then these same mediators can cause disease. Efferent signals from the vagus nerve, which can be controlled by brain networks, inhibit cytokine production via pathways dependent on the α7 subunit of the AChR on macrophages and other cells. Efferent vagus nerve activity also increases instantaneous heart rate variability. A cholinergic brain network that is responsive to M1 agonists can increase the activity of the cholinergic antiinflammatory pathway and also increase instantaneous heart rate variability. Afferent signals carried in the vagus nerve can activate an efferent response that inhibits cytokine release, termed the inflammatory reflex.

Automatic matches of the figure's words to Homo sapiens gene names (unchecked): TNF, HMGB1, IL1A, IL1B, FGFR3
